Level of organisation: Tissue
Organ: nervous system
Component: process transmission of nerve impulse (GO:0019226), object motor neuron (CL:0000100), action decreased
Upstream events: Decrease, Circulating crustacean cardioactive peptide
Downstream events: Decrease, Abdominal muscle contraction

Name: Decrease, Ecdysis motor program activity
Key event 1267, AOP-Wiki

Part of:
- Ecdysone receptor agonism leading to mortality via suppression of Ftz-f1 (AOP 4, as key event)
- Ecdysone receptor hyperactivation leading to mortality via mis-timed activation of nuclear receptor cascade (AOP 342, as key event)
- Ecdysone receptor antagonism leading to mortality via mis-timed ecdysone receptor-responsive nuclear receptor cascade (AOP 343, as key event)